ALPP (Homo sapiens): relations recorded in Recon X
The pairs below are inferred automatically from reactions and complexes. Any citations are for those, not for the pair itself.

ALPP catalyses a step that follows the step catalysed by AACS [PMID 3741411, 6884990, 10884298, 12239217, 12543708, 12623130 and 1 more]; AANAT [PMID 3741411, 6884990, 8661026, 10884298, 12239217, 12543708 and 1 more]; ACAT2 [PMID 3741411, 6884990, 10884298, 12239217, 12543708, 15026425]; ACOT12 [PMID 3741411, 6109001, 6884990, 10884298, 12239217, 12543708 and 3 more]; ACOT6 [PMID 3741411, 6884990, 9153233, 10092594, 10578051, 10817395 and 10 more]; ACSL1 [PMID 3741411, 6884990, 10884298, 12239217, 12543708, 15026425 and 1 more]; ACSL3 [PMID 3741411, 6884990, 10884298, 12239217, 12543708, 15026425 and 1 more]; ACSL4 [PMID 3741411, 6884990, 10884298, 12239217, 12543708, 15026425 and 1 more]; AGPAT1 [PMID 3741411, 6884990, 10884298, 12239217, 12543708, 15026425]; AGPAT2 [PMID 3741411, 6884990, 10884298, 12239217, 12543708, 15026425]; AGPAT4 [PMID 3741411, 6884990, 10884298, 12239217, 12543708, 15026425]; AGPAT5 [PMID 3741411, 6884990, 10884298, 12239217, 12543708, 15026425]; ALDH1A3 [PMID 3741411, 6884990, 10884298, 12239217, 12543708, 12810727 and 1 more]; ALDH3A1 [PMID 3741411, 6884990, 10884298, 12239217, 12543708, 12810727 and 1 more]; ALDH3B1 [PMID 3741411, 6884990, 10884298, 12239217, 12543708, 12810727 and 1 more]; ALDH3B2 [PMID 3741411, 6884990, 10884298, 12239217, 12543708, 12810727 and 1 more]; ALDOB [PMID 2996495, 3042787, 6284103, 6298387, 6765112, 12626877]; ALDOC [PMID 2996495, 3042787, 6284103, 6298387, 6765112, 12626877]; BAAT [PMID 3741411, 6884990, 9153233, 10092594, 10578051, 10817395 and 11 more]; CFAP410 [PMID 340460, 2115809, 2923620, 3042787, 3338458, 8401296 and 6 more]; CHAT [PMID 3741411, 6884990, 10861222, 10884298, 12239217, 12543708 and 1 more]; CMAS [PMID 1964451, 2249689, 9689047, 10052592]; COASY [PMID 3741411, 6884990, 10884298, 12239217, 12543708, 15026425]; CPT1A [PMID 44, 1988962, 3741411, 3955080, 6884990, 7551818 and 36 more]; CPT1B [PMID 44, 1988962, 3741411, 3955080, 6884990, 7551818 and 36 more].
ALPP catalyses a step that follows the step catalysed by CPT1C [PMID 44, 1988962, 3741411, 3955080, 6884990, 7551818 and 36 more]; CPT2 [PMID 44, 1988962, 3741411, 3955080, 6884990, 7551818 and 36 more]; DGAT1 [PMID 3741411, 6884990, 10884298, 11481335, 12239217, 12543708 and 1 more]; DGAT2 [PMID 3741411, 6884990, 10884298, 11481335, 12239217, 12543708 and 1 more]; ELOVL4 [PMID 3741411, 6884990, 10884298, 11138005, 12239217, 12543708 and 2 more]; ENPP1 [PMID 3741411, 6884990, 10884298, 12239217, 12543708, 15026425]; FASN [PMID 2669958, 3741411, 6884990, 10884298, 11756679, 12239217 and 3 more]; GAD1 [PMID 3741411, 6884990, 10884298, 12239217, 12543708, 15026425]; GAD2 [PMID 3741411, 6884990, 10884298, 12239217, 12543708, 15026425]; GNPAT [PMID 3741411, 6884990, 9459311, 10884298, 12239217, 12543708 and 1 more]; GNPNAT1 [PMID 3741411, 6884990, 10884298, 12239217, 12543708, 15026425]; GPAT4 [PMID 3741411, 6884990, 10884298, 12239217, 12543708, 15026425]; GPD1 [PMID 3042787, 7772607, 11385633]; GPD2 [PMID 1924964, 2009071, 2884217, 3042787, 3741411, 6884990 and 8 more]; HIBCH [PMID 3741411, 6884990, 8824301, 10884298, 12239217, 12543708 and 1 more]; HMGCR [PMID 3741411, 6833883, 6884990, 10884298, 12239217, 12543708 and 3 more]; HMGCS1 [PMID 1358203, 3741411, 6884990, 10884298, 12239217, 12543708 and 1 more]; HMGCS2 [PMID 1358203, 3741411, 6884990, 10884298, 12239217, 12543708 and 1 more]; IDH1 [PMID 1735445, 1988962, 2355017, 3741411, 6361812, 6884990 and 5 more]; IDH2 [PMID 1735445, 1988962, 2355017, 3741411, 6361812, 6884990 and 5 more]; LEFTY1 [PMID 438652, 3741411, 6173037, 6884990, 10749848, 10884298 and 3 more]; MARK1 [PMID 340460, 2115809, 2923620, 3042787, 3338458, 8401296 and 6 more]; MOGAT1 [PMID 3741411, 6884990, 10884298, 12239217, 12543708, 15026425]; MOGAT2 [PMID 3741411, 6884990, 10884298, 12239217, 12543708, 15026425]; NUDT12 [PMID 3741411, 6884990, 10884298, 12239217, 12543708, 15026425].
ALPP catalyses a step that follows the step catalysed by PFKL [PMID 340460, 2115809, 2923620, 3042787, 3338458, 8401296 and 6 more]; PFKM [PMID 340460, 2115809, 2923620, 3042787, 3338458, 8401296 and 6 more]; PFKP [PMID 340460, 2115809, 2923620, 3042787, 3338458, 8401296 and 6 more]; PIGW [PMID 3741411, 6884990, 10884298, 12239217, 12543708, 14517336 and 1 more]; PNPO [PMID 2198022, 3042787, 4052378, 4084320, 6952783, 10214945]; PYCR1 [PMID 438652, 3741411, 6173037, 6884990, 10749848, 10884298 and 3 more]; PYCR2 [PMID 438652, 3741411, 6173037, 6884990, 10749848, 10884298 and 3 more]; PYCR3 [PMID 438652, 3741411, 6173037, 6884990, 10749848, 10884298 and 3 more]; QPRT [PMID 422125, 1577759, 1964451, 2249689, 4288894, 4803836 and 2 more]; RRM1 [PMID 1324004, 2206910, 3741411, 6884990, 10884298, 12239217 and 7 more]; RRM2 [PMID 1324004, 2206910, 3741411, 6884990, 10884298, 12239217 and 7 more]; RRM2B [PMID 1324004, 2206910, 3741411, 6884990, 10884298, 12239217 and 7 more]; SAT1 [PMID 3741411, 6884990, 10884298, 12239217, 12543708, 12803540 and 1 more]; SAT2 [PMID 3741411, 6884990, 10884298, 12239217, 12543708, 12803540 and 1 more]; SLC10A2 [PMID 3741411, 6469982, 6884990, 7592981, 8132774, 9109432 and 5 more]; SLC25A16 [PMID 3741411, 6884990, 10884298, 12239217, 12543708, 14598172 and 1 more]; SLC27A2 [PMID 3741411, 6884990, 10884298, 12239217, 12543708, 15026425]; SLC33A1 [PMID 3741411, 6884990, 10884298, 12239217, 12543708, 15026425]; SLC35A1 [PMID 1964451, 2249689, 9010752, 9644260, 10052592, 12759756]; SLC36A1 [PMID 3741411, 6884990, 10884298, 12239217, 12543708, 15026425 and 5 more]; SLC6A6 [PMID 1324004, 2206910, 3741411, 6884990, 8010975, 10884298 and 8 more]; SLC7A9 [PMID 3741411, 6884990, 10884298, 11076394, 11076396, 12239217 and 3 more]; SLCO1A2 [PMID 3741411, 6884990, 9007731, 9334206, 10884298, 12239217 and 3 more]; SLCO1B1 [PMID 3741411, 6884990, 9007731, 9334206, 10884298, 12239217 and 3 more]; SLCO4A1 [PMID 3741411, 6884990, 9007731, 9334206, 10884298, 12239217 and 3 more].
ALPP catalyses a step that follows the step catalysed by SOAT1 [PMID 3741411, 6884990, 8407899, 10884298, 12239217, 12543708 and 2 more]; SOAT2 [PMID 3741411, 6884990, 10884298, 12239217, 12543708, 15026425]; SPTLC1 [PMID 3741411, 6884990, 10884298, 12239217, 12543708, 15026425]; SPTLC2 [PMID 3741411, 6884990, 10884298, 12239217, 12543708, 15026425].
ALPP catalyses a step that precedes the step catalysed by AACS [PMID 3741411, 6884990, 10843999, 10884298, 12239217, 12543708 and 2 more]; ABCB11 [PMID 3741411, 6884990, 9738950, 9806540, 9813153, 10884298 and 3 more]; ACAT2 [PMID 3741411, 6884990, 10884298, 12239217, 12543708, 15026425]; ACLY [PMID 2295639, 3741411, 6884990, 10884298, 12239217, 12543708 and 1 more]; ACOT12 [PMID 238571, 2901103, 3741411, 6884990, 10843999, 10884298 and 4 more]; ACOT6 [PMID 3741411, 6884990, 9153233, 10092594, 10578051, 10817395 and 10 more]; ACSBG2 [PMID 3741411, 6884990, 10884298, 12239217, 12543708, 15026425 and 2 more]; ACSL1 [PMID 1531127, 3741411, 6884990, 10884298, 12239217, 12543708 and 2 more]; ACSL3 [PMID 1531127, 3741411, 6884990, 10884298, 12239217, 12543708 and 2 more]; ACSL4 [PMID 3741411, 6884990, 10884298, 12239217, 12543708, 15026425 and 1 more]; ACSL5 [PMID 1531127, 3741411, 6884990, 10884298, 12239217, 12543708 and 1 more]; ACSS2 [PMID 3741411, 6884990, 10843999, 10884298, 12239217, 12543708 and 2 more]; ALDH1A3 [PMID 3741411, 6884990, 10884298, 12239217, 12543708, 12810727 and 1 more]; ALDH3A1 [PMID 3741411, 6884990, 10884298, 12239217, 12543708, 12810727 and 1 more]; ALDH3B1 [PMID 3741411, 6884990, 10884298, 12239217, 12543708, 12810727 and 1 more]; ALDH3B2 [PMID 3741411, 6884990, 10884298, 12239217, 12543708, 12810727 and 1 more]; BAAT [PMID 3741411, 6884990, 9153233, 10092594, 10578051, 10817395 and 11 more]; CHAT [PMID 3741411, 6884990, 10861222, 10884298, 12239217, 12543708 and 1 more]; CPT1A [PMID 44, 3741411, 3955080, 6884990, 7551818, 7977144 and 34 more]; CPT1B [PMID 44, 3741411, 3955080, 6884990, 7551818, 7977144 and 34 more]; CPT1C [PMID 44, 3741411, 3955080, 6884990, 7551818, 7977144 and 34 more]; CPT2 [PMID 44, 3741411, 3955080, 6884990, 7551818, 7977144 and 34 more]; ENPP1 [PMID 3741411, 6884990, 10884298, 12239217, 12543708, 15026425]; FASN [PMID 3741411, 6884990, 10884298, 11756679, 12239217, 12543708 and 2 more]; GLYCTK [PMID 3741411, 4561013, 6884990, 10884298, 12239217, 12543708 and 2 more].
ALPP catalyses a step that precedes the step catalysed by GPD2 [PMID 1924964, 2009071, 2884217, 3741411, 6884990, 7341659 and 5 more]; IDH1 [PMID 1735445, 1988962, 2355017, 3741411, 6361812, 6884990 and 5 more]; IDH2 [PMID 1735445, 1988962, 2355017, 3741411, 6361812, 6884990 and 5 more]; LEFTY1 [PMID 438652, 3741411, 6173037, 6884990, 10749848, 10884298 and 3 more]; NUDT12 [PMID 3741411, 6884990, 10884298, 12239217, 12543708, 15026425]; PYCR1 [PMID 438652, 3741411, 6173037, 6884990, 10749848, 10884298 and 3 more]; PYCR2 [PMID 438652, 3741411, 6173037, 6884990, 10749848, 10884298 and 3 more]; PYCR3 [PMID 438652, 3741411, 6173037, 6884990, 10749848, 10884298 and 3 more]; QPRT [PMID 422125, 1577759, 1964451, 2249689, 4288894, 4803836 and 2 more]; SLC25A16 [PMID 3741411, 6884990, 10884298, 12239217, 12543708, 14598172 and 1 more]; SLC27A2 [PMID 3741411, 6884990, 10884298, 11591435, 12239217, 12543708 and 5 more]; SLC27A3 [PMID 3741411, 6884990, 10884298, 12239217, 12543708, 15026425 and 4 more]; SLC27A4 [PMID 9, 2009, 3741411, 6884990, 10518211, 10884298 and 9 more]; SLC27A5 [PMID 3741411, 6884990, 10884298, 12239217, 12543708, 15026425 and 4 more]; SLC27A6 [PMID 3741411, 6884990, 10884298, 12239217, 12543708, 15026425 and 4 more]; SLC35A1 [PMID 1964451, 2249689, 9010752, 9644260, 10052592, 12759756]; SLC6A6 [PMID 3741411, 6884990, 8010975, 10884298, 12239217, 12543708 and 2 more]; SLC7A9 [PMID 3741411, 6884990, 10884298, 11076394, 11076396, 12239217 and 3 more]; SLCO1A2 [PMID 3741411, 6884990, 9007731, 9334206, 10884298, 12239217 and 3 more]; SLCO1B1 [PMID 3741411, 6884990, 9007731, 9334206, 10884298, 12239217 and 3 more]; SLCO4A1 [PMID 3741411, 6884990, 9007731, 9334206, 10884298, 12239217 and 3 more].
ALPP controls consumption of 3-methoxy-4-hydroxyphenylglycolaldehyde [PMID 17379813, 18621017]; CMP-N-acetyl-beta-neuraminate(2-) [PMID 1964451, 2249689, 10052592]; CMP-N-glycoloyl-beta-neuraminate(2-) [PMID 1964451, 2249689, 10052592]; choloyl-CoA(4-) [PMID 3741411, 6884990, 10884298, 12239217, 12543708, 15026425]; coenzyme A(4-) [PMID 3741411, 6884990, 10884298, 12239217, 12543708, 15026425]; glycerone phosphate(2-) [PMID 3042787]; taurine [PMID 3741411, 6884990, 10884298, 12239217, 12543708, 15026425]; taurocholate [PMID 3741411, 6884990, 10884298, 12239217, 12543708, 15026425]; vanillylmandelate [PMID 17379813, 18621017].
ALPP controls production of 3-methoxy-4-hydroxyphenylglycolaldehyde [PMID 17379813, 18621017]; CMP-N-acetyl-beta-neuraminate(2-) [PMID 1964451, 2249689, 10052592]; CMP-N-glycoloyl-beta-neuraminate(2-) [PMID 1964451, 2249689, 10052592]; choloyl-CoA(4-) [PMID 3741411, 6884990, 10884298, 12239217, 12543708, 15026425]; coenzyme A(4-) [PMID 3741411, 6884990, 10884298, 12239217, 12543708, 15026425]; dihydroxyacetone [PMID 3042787]; taurine [PMID 3741411, 6884990, 10884298, 12239217, 12543708, 15026425]; taurocholate [PMID 3741411, 6884990, 10884298, 12239217, 12543708, 15026425]; vanillylmandelate [PMID 17379813, 18621017].